PWP1: innate immunity interactions
Curated in InnateDB. Organism: Homo sapiens.

- RNF2 interacts with PWP1 (physical association). anti bait coimmunoprecipitation, epithelial cell, prostate gland, PMID 24457600; affinity chromatography technology, PMID 24457600